Ortholog: F-box and leucine-rich repeat protein 12
KEGG ortholog K10278
Symbol: FBXL12

Functional classification:
  KEGG Orthology (KO) > Brite Hierarchies > Protein families: genetic information processing > Ubiquitin system
  Ubiquitin system > Ubiquitin ligases (E3) > Multi subunit type E3 > SCF complex > Target recognizing subunit (F-box)

Genes in model organisms:
  Homo sapiens (human): FBXL12
  Mus musculus (house mouse): Fbxl12
  Rattus norvegicus (rat): Fbxl12

References:
  Kim M et al. A new ubiquitin ligase involved in p57KIP2 proteolysis regulates osteoblast cell differentiation. EMBO Rep 9:878-84 (2008) doi:10.1038/embor.2008.125
  Mallampalli RK et al. Fbxl12 triggers G1 arrest by mediating degradation of calmodulin kinase I. Cell Signal 25:2047-59 (2013) doi:10.1016/j.cellsig.2013.05.012
